Pentose phosphate pathway in Dictyostelium discoideum (Social amoeba)

Class: Carbohydrate degradation

Member: Transketolase, gene tkt-1, UniProt Q556J0, EC 2.2.1.1
  D-sedoheptulose 7-phosphate + D-glyceraldehyde 3-phosphate = aldehydo-D-ribose 5-phosphate + D-xylulose 5-phosphate [RHEA:10508]
  Cofactors: Mg(2+), Ca(2+), Mn(2+), Co(2+), thiamine diphosphate
  Evidence for the pathway: curator inference

Sub-pathway: D-ribose 5-phosphate from D-ribulose 5-phosphate (non-oxidative stage)
Step 1 of 1: Ribose-5-phosphate isomerase, gene rpiA, UniProt Q551C2, EC 5.3.1.6
  aldehydo-D-ribose 5-phosphate = D-ribulose 5-phosphate [RHEA:14657]

Sub-pathway: D-glyceraldehyde 3-phosphate and beta-D-fructose 6-phosphate from D-ribose 5-phosphate and D-xylulose 5-phosphate (non-oxidative stage)
Step 2 of 3: Probable transaldolase, gene tal, UniProt Q54UP4, EC 2.2.1.2
  D-sedoheptulose 7-phosphate + D-glyceraldehyde 3-phosphate = D-erythrose 4-phosphate + beta-D-fructose 6-phosphate [RHEA:17053]
  Location: Cytoplasm

Sub-pathway: D-ribulose 5-phosphate from D-glucose 6-phosphate (oxidative stage)
Step 1 of 3: Glucose-6-phosphate 1-dehydrogenase, gene g6pd-1, UniProt Q557D2, EC 1.1.1.49
  D-glucose 6-phosphate + NADP(+) => 6-phospho-D-glucono-1,5-lactone + NADPH + H(+) [RHEA:15841]
  Location: Cytoplasm, cytosol
  Evidence for the pathway: by similarity
Step 2 of 3: Probable 6-phosphogluconolactonase, gene pgl, UniProt Q54CJ3, EC 3.1.1.31
  6-phospho-D-glucono-1,5-lactone + H2O = 6-phospho-D-gluconate + H(+) [RHEA:12556]
Step 3 of 3: 6-phosphogluconate dehydrogenase, decarboxylating, gene gnd, UniProt Q8TA03, EC 1.1.1.44
  6-phospho-D-gluconate + NADP(+) = D-ribulose 5-phosphate + CO2 + NADPH [RHEA:10116]
